# Rozrolimupab (USAN)
KEGG drug D09663

## Properties
* Type: Polyclonal antibody

## Efficacy
* Bleeding (hemolysis) suppressant, Anti-RhD antibody

## Targets
* RHD (CD240D)

## Classification
* Target-based classification of drugs > Cell surface molecules and ligands > Other cell surface molecules > CD molecules > RHD (CD240D)

## Comment
* Treatment of immune thrombocytopenia purpura (ITP), prevention of isoimmunization in Rh-negative pregnant women

## Cross-references
* CAS: 909402-77-3
* PubChem: 124490403
